Organism: Homo sapiens
Source: DIANA-TarBase

Experimentally supported targets (121):
GCC1, ATN1, UBASH3B, MDN1, ZNF316, SUMO1, SLC35E2B, SON, LGALS3BP, SLC39A8, WASF2, SPATA13, TNFRSF8, SBF1, YEATS2, CAPNS1, AP2A1, ABHD15, NDUFS8, NID1, LRRC42, ZNF395, RAB3GAP2, GPRASP2, KLF10,
NPTN, PRKAA2, MMP2, SNPH, CALM3, HLA-C, MYO10, SEC16A, CENPB, AHNAK, ASXL3, KRT80, MID1, THY1, RUSC2, PPP1R11, ZFTA, THBS2, TLN1, HDLBP, CHD8, TRIO, FAM167A, UBR4, RAPH1,
FYCO1, AMH, NFIC, USP22, ACO1, SVIP, YIPF2, UBAP1, CAP1, ID3, ELK1, KDM6B, MEA1, SSR2, LMNA, CTSD, PRRC2B, LDAH, NAMPTP1, CHAC1, SNAI1, HNRNPU, LRP5, TULP4, SCRIB,
DEPP1, ZNF512B, IQCN, SOCS3, GIGYF1, IKBKE, LTBP1, NAV1, SERPINA3, INTS1, HLA-E, SCO1, MME, KHSRP, EMP1, CLPTM1, MLLT6, TAOK1, THRAP3, RBM14, PRDX5, CBX6, CHORDC1, ITM2C, TMED10,
FEM1A, COPG1, FLNB, SHMT2, DUSP2, GLYR1, ARPC4, EIF3A, C3orf38, PCDHGC4, IRF4, GATAD2A, MAST4, TARBP2, LAPTM4A, TNRC6B, EEF2, SPATA33, ANXA11, ZFP36, VKORC1L1

microRNA: hsa-miR-296-5p
